MNXR115446: Xaa-Pro dipeptidyl-peptidase

Reaction: N-terminal L-alpha-amino-acid residue (MNXM729029) + Dipeptide (Xaa-Pro) (MNXM731670) = a Xaa-Pro dipeptidyl-peptidase substrate (MNXM744077) + H2O (WATER)
Not balanced or not checked.
EC numbers: 3.4.14.11 (Xaa-Pro dipeptidyl-peptidase)

The same reaction in each source database:
- MetaCyc 3.4.14.11-RXN: a Xaa-Pro dipeptidyl-peptidase substrate + H2O => a dipeptide with a C-terminal L-proline + a peptide
